# GRIA3
Organism: Homo sapiens
Protein name: Glutamate receptor 3

Ligands in cell-cell communication lists:
- L-Glutamic acid: listed by MEBOCOST, MetaLinksDB; metabolite receptor; metabolite activation; PMID 30029590, 32839935
- GLS+SLC17A6: listed by OmniPath ligrecextra; PMID 24155668, 14612154
- GLS+SLC17A7: listed by OmniPath ligrecextra; PMID 24155668, 14612154
- GLS+SLC17A8: listed by OmniPath ligrecextra; PMID 24155668, 14612154
- GLS+SLC1A1: listed by OmniPath ligrecextra; PMID 24155668, 14612154
- GLS+SLC1A2: listed by OmniPath ligrecextra; PMID 24155668, 14612154
- GLS+SLC1A3: listed by OmniPath ligrecextra; PMID 24155668, 14612154
- GLS+SLC1A6: listed by OmniPath ligrecextra; PMID 24155668, 14612154
- GLS+SLC1A7: listed by OmniPath ligrecextra; PMID 24155668, 14612154
- GLS2+SLC17A6: listed by OmniPath ligrecextra; PMID 24155668, 14612154
- GLS2+SLC17A7: listed by OmniPath ligrecextra; PMID 24155668, 14612154
- GLS2+SLC17A8: listed by OmniPath ligrecextra; PMID 24155668, 14612154
- GLS2+SLC1A1: listed by OmniPath ligrecextra; PMID 24155668, 14612154
- GLS2+SLC1A2: listed by OmniPath ligrecextra; PMID 24155668, 14612154
- GLS2+SLC1A3: listed by OmniPath ligrecextra; PMID 24155668, 14612154
- GLS2+SLC1A6: listed by OmniPath ligrecextra; PMID 24155668, 14612154
- GLS2+SLC1A7: listed by OmniPath ligrecextra; PMID 24155668, 14612154
- Glu (made or released through GLS+SLC17A6+SLC17A7+SLC17A8): listed by NeuronChatDB; Neurotransmitter
- Glutamate (made or released through SLC17A6+GLS): listed by CellPhoneDB v5; Signaling by Glutamate; ligand-receptor
- Glutamate (made or released through SLC17A6+GLS2): listed by CellPhoneDB v5; Signaling by Glutamate; ligand-receptor
- Glutamate (made or released through SLC17A7+GLS): listed by CellPhoneDB v5; Signaling by Glutamate; ligand-receptor
- Glutamate (made or released through SLC17A7+GLS2): listed by CellPhoneDB v5; Signaling by Glutamate; ligand-receptor
- Glutamate (made or released through SLC17A8+GLS): listed by CellPhoneDB v5; Signaling by Glutamate; ligand-receptor
- Glutamate (made or released through SLC17A8+GLS2): listed by CellPhoneDB v5; Signaling by Glutamate; ligand-receptor
- Glutamate (made or released through SLC1A1+GLS): listed by CellPhoneDB v5; Signaling by Glutamate; ligand-receptor
- Glutamate (made or released through SLC1A1+GLS2): listed by CellPhoneDB v5; Signaling by Glutamate; ligand-receptor
- Glutamate (made or released through SLC1A2+GLS): listed by CellPhoneDB v5; Signaling by Glutamate; ligand-receptor
- Glutamate (made or released through SLC1A2+GLS2): listed by CellPhoneDB v5; Signaling by Glutamate; ligand-receptor
- Glutamate (made or released through SLC1A3+GLS): listed by CellPhoneDB v5; Signaling by Glutamate; ligand-receptor
- Glutamate (made or released through SLC1A3+GLS2): listed by CellPhoneDB v5; Signaling by Glutamate; ligand-receptor
- Glutamate (made or released through SLC1A6+GLS): listed by CellPhoneDB v5; Signaling by Glutamate; ligand-receptor
- Glutamate (made or released through SLC1A6+GLS2): listed by CellPhoneDB v5; Signaling by Glutamate; ligand-receptor
- Glutamate (made or released through SLC1A7+GLS): listed by CellPhoneDB v5; Signaling by Glutamate; ligand-receptor
- Glutamate (made or released through SLC1A7+GLS2): listed by CellPhoneDB v5; Signaling by Glutamate; ligand-receptor
- PRRT1 (Proline-rich transmembrane protein 1): listed by ConnectomeDB2025; inferred from the human pair; PMID 34408636
- PTPRF (Receptor-type tyrosine-protein phosphatase F): listed by NicheNet v1; predicted
- SLC17A6+GLS: listed by CellChatDB v2; Glutamate signalling; non-protein signaling; PMID 24155668, 14612154
- SLC17A6+GLS2: listed by CellChatDB v2; Glutamate signalling; non-protein signaling; PMID 24155668, 14612154
- SLC17A7+GLS: listed by CellChatDB v2; Glutamate signalling; non-protein signaling; PMID 24155668, 14612154
- SLC17A7+GLS2: listed by CellChatDB v2; Glutamate signalling; non-protein signaling; PMID 24155668, 14612154
- SLC17A8+GLS: listed by CellChatDB v2; Glutamate signalling; non-protein signaling; PMID 24155668, 14612154
- SLC17A8+GLS2: listed by CellChatDB v2; Glutamate signalling; non-protein signaling; PMID 24155668, 14612154
- SLC1A1+GLS: listed by CellChatDB v2; Glutamate signalling; non-protein signaling; PMID 24155668, 14612154
- SLC1A1+GLS2: listed by CellChatDB v2; Glutamate signalling; non-protein signaling; PMID 24155668, 14612154
- SLC1A2+GLS: listed by CellChatDB v2; Glutamate signalling; non-protein signaling; PMID 24155668, 14612154
- SLC1A2+GLS2: listed by CellChatDB v2; Glutamate signalling; non-protein signaling; PMID 24155668, 14612154
- SLC1A3+GLS: listed by CellChatDB v2; Glutamate signalling; non-protein signaling; PMID 24155668, 14612154
- SLC1A3+GLS2: listed by CellChatDB v2; Glutamate signalling; non-protein signaling; PMID 24155668, 14612154
- SLC1A6+GLS: listed by CellChatDB v2; Glutamate signalling; non-protein signaling; PMID 24155668, 14612154
- SLC1A6+GLS2: listed by CellChatDB v2; Glutamate signalling; non-protein signaling; PMID 24155668, 14612154
- SLC1A7+GLS: listed by CellChatDB v2; Glutamate signalling; non-protein signaling; PMID 24155668, 14612154
- SLC1A7+GLS2: listed by CellChatDB v2; Glutamate signalling; non-protein signaling; PMID 24155668, 14612154